Pathway figure: Mechanistic Insights on Skin ageing and Dermatologic Interventions to Slow Ageing Process
Paper: Mechanistic Insights on Skin ageing and Dermatologic Interventions to Slow Ageing Process. Rajashree Sriram, et al. Indian J Dermatol. 2025;70(3). PMC12139627, F2
Text mining of the figure suggests these Homo sapiens genes: AHR, MAPK1, MAPK3, MAPK11, MAPK12, MAPK13, MAPK14, MAPK8, MAPK9, MAPK10, NFKB1, RELA, RELB, REL, NFKB2, FOS, FOSB, JUN, JUNB, JUND, SLC25A4, SLC25A6, MMP1, MMP2, MMP3, MMP7, MMP8, MMP9, MMP10, MMP11, MMP12, MMP13, MMP14, MMP15, MMP16, MMP17, MMP19, MMP20, MMP21, MMP23B, MMP24, MMP25, MMP26, MMP27, MMP28, TGFB1, TGFB2, TGFB3, COL6A1, COL6A2, COL6A3, COL6A5, COL6A6, COL7A1, COL8A1, COL8A2, COL9A1, COL9A2, COL9A3, COL10A1, COL11A1, COL11A2, COL12A1, COL13A1, COL14A1, COL15A1, COL16A1, COL17A1, COL18A1, COL19A1, COL20A1, COL21A1, COL22A1, COL23A1, COL24A1, COL25A1, COL26A1, COL27A1, COL28A1, COL1A1, COL1A2, COL4A1, COL4A2, COL4A3, COL4A4, COL4A5, COL4A6, COL5A1, COL5A2, COL5A3, THEMIS, LINC02702, PEE1, RPS4X, AGER, CD14, CD163, CD163L1, CD207, CD209, CD36, CD68, CLEC7A, COLEC12, CXCL16, LY75, MARCO, MEGF10, MRC1, MSR1, OLR1, SCARA3, SCARA5, SCARB1, SCARB2, SCARF1, SCARF2, SSC4D, SSC5D, STAB1, STAB2

Caption: Pathway of Skin ageing and its interventions [+ induction, - inhibition], ROS=Reactive Oxygen Species, TGF-β=Transforming Growth Factor-β, EBD=Energy based devices, Ahr=Aryl hydrocarbon Receptor, AP=Activator Protein-1
